MNXR194508: reaction in the MetaNetX namespace

Reaction: PMF (MNXM01) [side 1] + ADP (MNXM40333) [side 1] + phosphate (MNXM9) [side 2] = PMF (MNXM01) [side 2] + ADP (MNXM40333) [side 2] + phosphate (MNXM9) [side 1]
Mass and charge balanced. Transport between compartments.
Compounds:
- PMF (MNXM01; mnx:PMF), H, charge 1, SMILES [H+]
- ADP (MNXM40333; chebi:456216), C10H12N5O10P2, charge -3, SMILES NC1=NC=NC2=C1N=CN2[C@@H]1O[C@H](COP(=O)([O-])OP(=O)([O-])[O-])[C@@H](O)[C@H]1O
- phosphate (MNXM9; chebi:43474), HO4P, charge -2, SMILES [H]OP(=O)([O-])[O-]

The same reaction in each source database:
- Rhea 65844: ADP(out) + phosphate(in) + H(+)(out) = ADP(in) + phosphate(out) + H(+)(in)
